Pathway figure: Not Only Immune Escape—The Confusing Role of the TRP Metabolic Pathway in Carcinogenesis
Paper: Not Only Immune Escape—The Confusing Role of the TRP Metabolic Pathway in Carcinogenesis. Iwona Kwiatkowska, et al. Cancers (Basel). 2021 Jun;13(11):2667. PMC8198784, F1
Automatic matches of the figure's words to Homo sapiens gene names (unchecked): TDO2, KMO, IDO1, IDO2, QPRT
Automatic matches of the figure's words to Mus musculus gene names (unchecked): Tdo2, Kmo, Ido1, Ido2, Qprt

Caption: Kynurenine pathway elements as cancerogenesis modulators. EMT—epithelial-to-mesenchymal transition; 3-HAA—3-hydroxyanthranilic acid; 3-HAO—3-hydroxyanthranilate-3,4-dioxygenase; 3-HKYN—3-hydroxykynurenine; IDO1, IDO2—indoleamine oxidase 1, 2; KAT—kynurenine aminotransferase; KMO—kynurenine 3-monooxygenase; KYNA—kynurenine acid; KYN—kynurenine; KZ—kynureninase; L-TRP—tryptophan; NAD+—nicotinamide adenine dinucleotide; QPRT—quinolinic acid phosphoribosyltransferase; QUIN—quinolinic acid; TDO2–tryptophan 2,3-oxidase.
